7,8-dihydroneopterin triphosphate biosynthesis in Vibrio parahaemolyticus serotype O3:K6 (strain RIMD 2210633)

Class: Cofactor biosynthesis

Sub-pathway: 7,8-dihydroneopterin triphosphate from GTP
Step 1 of 1: GTP cyclohydrolase 1, gene folE (VPA1169), UniProt Q87GZ6, EC 3.5.4.16
  GTP + H2O = 7,8-dihydroneopterin 3'-triphosphate + formate + H(+) [RHEA:17473]
  Evidence for the pathway: by sequence model
